Organism: Bacillus cereus (strain AH820)

Sub-pathway: L-glutamate from L-proline
Step 2 of 2: 1-pyrroline-5-carboxylate dehydrogenase, gene rocA (BCAH820_0340), UniProt B7JM99, EC 1.2.1.88
  L-glutamate 5-semialdehyde + NAD(+) + H2O = L-glutamate + NADH + 2 H(+) [RHEA:30235]
  Evidence for the pathway: by sequence model

Pathway: L-proline degradation into L-glutamate (amino-acid degradation) in Bacillus cereus (strain AH820).
